# C6a-C6a:C8y+*-*+N1b:O6a+O6a-O6a+O6a; C8y-C8x:C6a-*:C8y+N5x-C8y+N5x; N1a-N1b:*-C6a:C8y-C8y
KEGG reaction class RC01947 (atom-type changes at the reaction centre, the different atoms and the matched atoms)

[Substrate-product pairs]
  1-(5-Phospho-D-ribosyl)-5-amino-4-imidazolecarboxylate / 5-Carboxyamino-1-(5-phospho-D-ribosyl)imidazole

[Reactions]
  5-Carboxyamino-1-(5-phospho-D-ribosyl)imidazole <=> 1-(5-Phospho-D-ribosyl)-5-amino-4-imidazolecarboxylate (R07405)

[Pathways]
  Purine metabolism (rn00230)
  Metabolic pathways (rn01100)
  Biosynthesis of secondary metabolites (rn01110)

[Orthologs]
  5-(carboxyamino)imidazole ribonucleotide mutase [EC:5.4.99.18] (K01588)
